QDPR deficiency in tetrahydrobiopterin biosynthesis
KEGG network element N00706, Homo sapiens
Type: Variant

Definition:
BH4OH -- PCBD1/2 >> QDPR* // BH4

Steps:
1) BH4OH (4a-Hydroxytetrahydrobiopterin) is processed by PCBD1/2 (PCBD1, PCBD2).
2) The mutant QDPR* fails to convert the product of PCBD1/2 to BH4 (Tetrahydrobiopterin).

Variants:
  5860v1 (QDPR*)  QDPR deficiency

Metabolites:
  4a-Hydroxytetrahydrobiopterin (C15522)
  Tetrahydrobiopterin (C00272)

Genes:
  PCBD1; pterin-4 alpha-carbinolamine dehydratase 1 (GeneID 5092)
  PCBD2; pterin-4 alpha-carbinolamine dehydratase 2 (GeneID 84105)
  QDPR; quinoid dihydropteridine reductase (GeneID 5860)

Network maps:
  Phenylalanine and tyrosine metabolism (nt06016)

Diseases:
  Phenylketonuria (H00167)

References:
  Dianzani I et al. Two new mutations in the dihydropteridine reductase gene in patients with tetrahydrobiopterin deficiency. J Med Genet 30:465-9 (1993) PMID:8326489
